TLR3 deficiency - HSE

Organism: Homo sapiens
Source: Reactome R-HSA-5602410

Part of: Defects in Toll-like Receptor Cascades

Toll like receptor 3 (TLR3) recognizes double-stranded RNA (dsRNA), an intermediate product during viral replication for most viruses. TLR3 is expressed in various tissues and cells including cells of the central nervous system (CNS) (Bsibsi M et al. 2002). TLR3 activity in neurons and glial cells was found to be critical for controlling herpes simplex virus type 1 (HSV-1) infection in CNS (Lafaille FG et al. 2012). Children with inborn errors of TLR3-mediated immunity are prone to HSV-1 encephalitis (HSE), a rare life-threatening complication during HSV-1 infection (Casrouge A et al. 2006; Perez de Diego R et al. 2010; Zhang SY et al. 2007; Herman M et al. 2012; Lafaille FG et al. 2012). The functional defect in HSE patients with TLR3 deficiency is probably due to impaired induction of type I and III interferon (IFN) by cells of the CNS, which appears to be uniquely dependent upon TLR3 for protection against HSV1 (Zhang SY et al. 2007; Guo Y et al. 2011; Lafaille FG et al. 2012). Importantly, blood cells in the periphery produce normal amounts of interferons, even in TLR3-deficient patients, which perhaps can be explained by RIGI or MDA5-mediated antiviral responses.
Evidence (PubMed): 23103873, 17872438, 16973841, 21911422, 22851595, 12430718, 20832341, 23622315

Steps:

1. Defective TLR3 does not bind viral dsRNA
Toll like receptor 3 (TLR3) is one of the innate immunity sensors that can be activated by viral double-stranded RNA (dsRNA) to induce interferon (IFN) production by host cells including cells of the central nervous system (CNS) (e.g., neurons, astrocytes, oligodendrocytes, and microglial cells) (Bsibsi M et al. 2002; Jack CS et al. 2005; Farina C et al. 2005; Prehaud et al. 2005; Zhou Y et al. 2009). The defective TLR3 function is associated with a greater susceptibility to herpes simplex virus type 1 (HSV-1) encephalitis (HSE) in otherwise healthy individuals (Zhang SY et al. 2007; Guo Y et al. 2011). HSE is a rare life-threatening complication during HSV-1 infection of the CNS. TLR3 deficiency was found to be an autosomal dominant immunodeficiency caused by the heterozygous TLR3 gene mutation (P554S) reported for 2 unrelated patients or autosomal recessive immunodeficiency due to compound heterozygous mutation (P554S, E746*) in TLR3 gene reported for one patient (Zhang SY et al. 2007; Guo Y et al. 2011). The functional defect in HSE patients with TLR3 deficiency is probably due to a failure to initiate response to viral dsRNA resulting in impaired induction of type I and III interferons (IFN) by the cells of CNS (Zhang SY et al. 2007; Guo Y et al. 2011; Lafaille FG et al. 2012).
Failed reaction: it does not take place, and no products form. Normal inputs: 2 TLR3 variants [endosome membrane] + HSV1 dsRNA intermediate form [endosome lumen]
Where:
  TLR3 variants = any of TLR3 E746*, TLR3 P554S
Evidence (PubMed): 23103873, 17872438, 21911422, 12430718, 19437550, 15652398, 16177072, 16188991

Genes (1): TLR3